Organism: Saccharomyces cerevisiae S288C
Source: YeastPathways SGD 22.5

Steps:
1. NAD+ + (R,R)-2,3-butanediol <=> (R)-acetoin + NADH + H+ (EC 1.1.1.4)
   enzyme: (R,R)-butanediol dehydrogenase, encoded by BDH1 (YAL060W); cofactors: Zn2+; Km (R)-acetoin 4500 µM, (R,R)-2,3-butanediol 14000 µM; evidence: experimental, PMID 10938079, 2222122

Genes (1): BDH1

Pathway name: (R,R)-butanediol degradation

Identifier: PWY3O-246
Synonyms: (R,R)-butylene-glycol degradation
Pathway class: 2,3-Butanediol Degradation
Linked pathways: (R,R)-2,3-butanediol -> butanediol biosynthesis
Evidence: experimental
References: PMID 11306064, 10938079

Summary:
Saccharomyces cerevisiae can grow on acetoin and 2,3-butanediol as the sole carbon and energy sources, indicating S. cerevisiae's ability to degrade these metabolites [PMID 10938079]. Acetoin and 2,3-butanediol are both by-products of alcoholic fermentation by S. cerevisiae and other wine yeasts. Various lines of evidence suggest that Bdh1p catalyzes the first step in 2,3-butanediol degradation, the oxidation of 2,3-butanediol to acetoin [PMID 10938079]. However, S. cerevisiae mutants with a disrupted BDH1 gene can still grow on 2,3-butanediol as the sole carbon and energy source, indicating that there are other enzymes that can metabolize 2,3-butanediol [PMID 10938079]). How acetoin is further degraded in S. cerevisiae is not yet known. Many prokaryotes have a multienzyme complex, acetoin dehydrogenase, that is similar to pyruvate dehdrogenase and transforms acetoin into acetaldehyde and acetyl-CoA, which can enter the glyoxylate and TCA cycle (as reported in [PMID 11306064]).
